Dnajc13 mouse PMID:31082451
Organism: Mus musculus
Type: Gene Ontology causal activity model

Activities:
1. activity of Dnajc13 [PMID 31082451]
   is causally upstream of or within membrane organization [PMID 31082451]

2. activity of Dnajc13 [PMID 31082451]
   is causally upstream of or within membrane tubulation [PMID 31082451]

Gene products: Dnajc13